Regulon: NrdR regulon
Species: Rhodobacter sphaeroides 2.4.1
Database: RegPrecise 3
Biological process: Deoxyribonucleotide biosynthesis
Effector: Deoxyribonucleotides
Regulator family: NrdR
Regulator locus tag: RSP_0394
Regulog: NrdR - Rhodobacterales
Regulator type: Transcription factor
Regulation mode: repressor
Size: 1 genes in 1 operons
Method: comparative genomics reconstruction; positions are relative to the first gene's start codon

Regulated operons:
- nrdJ. Site: GCACATTATCTTGGGG at -237 (score 4.2). Genes: nrdJ (RSP_2495): Ribonucleotide reductase of class II (coenzyme B12-dependent) (EC 1.17.4.1).
